# (-)-Citronellol + NAD+ <=> (S)-(-)-Citronellal + NADH + H+
KEGG reaction R10126

Equation:
(-)-Citronellol + NAD+ <=> (S)-(-)-Citronellal + NADH + H+

Compounds:
NAD+ (C00003, C21H28N7O14P2)
NADH (C00004, C21H29N7O14P2)
H+ (C00080, H)
(S)-(-)-Citronellal (C11384, C10H18O)
(-)-Citronellol (C11386, C10H20O)

Substrate-product pairs:
NAD+ / NADH (RC00001)
(S)-(-)-Citronellal / (-)-Citronellol (RC00087)

Pathways:
Pinene, camphor and geraniol degradation (map00907)
Microbial metabolism in diverse environments (map01120)

Enzymes:
(EC 1.1.1.-)

Orthologs:
citronellol/citronellal dehydrogenase (atuB, K13774)
citronellol/citronellal dehydrogenase (atuG, K13775)

Comment:
citronellol dehydrogenase
